1,1-dichloro-1-fluoroethane
Rattus norvegicus, Comparative Toxicogenomics Database, MeSH C068320

Interactions in context:
- CYP2B1 protein affects the metabolism of 1,1-dichloro-1-fluoroethane (PMID 11684366)
- CYP2B2 protein affects the metabolism of 1,1-dichloro-1-fluoroethane (PMID 11684366)
- CYP2E1 protein affects the metabolism of 1,1-dichloro-1-fluoroethane (PMID 11684366, 8104122)
- CYP2E1 protein affects the susceptibility to 1,1-dichloro-1-fluoroethane (PMID 11407538)
- CYP2E1 protein results in increased reduction of 1,1-dichloro-1-fluoroethane (PMID 11407538, 9173683)
